CD82
Organism: Homo sapiens
Protein name: CD82 antigen

Ligands in cell-cell communication lists:
1. HBEGF (Proheparin-binding EGF-like growth factor): listed by CellTalkDB, Cellinker (via LIANA), EMBRACE (via LIANA), LIANA consensus, LRdb, NicheNet v2, OmniPath ligrecextra, Ramilowski 2015, connectomeDB2020, iTALK; secreted ligand; literature supported; growth factor; PMID 10749879
2. GGT1 (Glutathione hydrolase 1 proenzyme): listed by Cellinker (via LIANA), NicheNet v2
3. HLA-DRA (HLA class II histocompatibility antigen, DR alpha chain): listed by Cellinker (via LIANA), NicheNet v2
4. HLA-DRB1 (HLA class II histocompatibility antigen, DRB1 beta chain): listed by Cellinker (via LIANA), NicheNet v2
5. ITGA4 (Integrin alpha-4): listed by Cellinker (via LIANA)
6. ITGA6 (Integrin alpha-6): listed by Cellinker (via LIANA)
7. ITGB2 (Integrin beta-2): listed by NicheNet v2
8. MET (Hepatocyte growth factor receptor): listed by Cellinker (via LIANA)
9. MS4A1 (B-lymphocyte antigen CD20): listed by Cellinker (via LIANA)